Pathway figure: Nephronophthisis: Disease Mechanisms of a Ciliopathy
Paper: Nephronophthisis: Disease Mechanisms of a Ciliopathy. Friedhelm Hildebrandt, et al. J Am Soc Nephrol. ;20(1):23-35. PMC2807379, F6
Possible Homo sapiens genes, matched automatically to the figure's text: REST, LRP5, LRP6, CTNNB1, APC, GSK3B, RHO

Caption: (A) This cartoon of arenal tubular epithelial cell shows how Wnt signaling occurs primarily through β-catenin–dependent pathways in the absence of urine flow. Ligand binding by the frizzled receptor results in inactivation of the β-catenin destruction complex through the presence of disheveled (Dvl), increased β-catenin levels, and upregulation of effector gene expression of the canonical Wnt signaling pathway. (B) Stimulation of the primary cilium, e.g. by urine flow, results in increased expression of inversin (Inv), which then reduces levels of cytoplasmic Dvl by increasing its proteasomal degradation. This allows reassembly and activation of the β-catenin destruction complex, thereby switching from the canonical to the non-canonical Wnt signaling pathway. The model is consistent with the finding that overexpression of β-catenin (equivalent to canonical Wnt signaling) leads to renal cysts in a mouse model (from: Germino Nature Genet 37:455, 2005).
